MNXR132927: alcohol dehydrogenase (NADP(+))

Reaction: H(+) (MNXM1) + octadecanal (MNXM2269) + NADPH (MNXM738702) = NADP(+) (MNXM5) + octadecan-1-ol (MNXM82720)
Mass and charge balanced.
Compounds:
- H(+) (MNXM1; mnx:PROTON), H, charge 1, SMILES [H+]
- octadecanal (MNXM2269; chebi:17034), C18H36O, charge 0, SMILES CCCCCCCCCCCCCCCCCC=O
- NADPH (MNXM738702; chebi:57783), C21H26N7O17P3, charge -4, SMILES NC(=O)C1=CN([C@@H]2O[C@H](COP(=O)([O-])OP(=O)([O-])OC[C@H]3O[C@@H](N4C=NC5=C4N=CN=C5N)[C@H](OP(=O)([O-])[O-])[C@@H]3O)[C@@H](O)[C@H]2O)C=CC1
- NADP(+) (MNXM5; chebi:58349), C21H25N7O17P3, charge -3, SMILES NC(=O)C1=CC=C[N+]([C@@H]2O[C@H](COP(=O)([O-])OP(=O)([O-])OC[C@H]3O[C@@H](N4C=NC5=C4N=CN=C5N)[C@H](OP(=O)([O-])[O-])[C@@H]3O)[C@@H](O)[C@H]2O)=C1
- octadecan-1-ol (MNXM82720; chebi:32154), C18H38O, charge 0, SMILES CCCCCCCCCCCCCCCCCCO
EC numbers: 1.1.1.2 (alcohol dehydrogenase (NADP(+)))

The same reaction in each source database:
- Rhea 59464: octadecan-1-ol + NADP(+) = octadecanal + NADPH + H(+)
- SABIO-RK 6756: H+ + NADPH + Octadecanal = NADP+ + Stearyl alcohol
